Diethylnitrosamine (part 5 of 7)
Mus musculus, Comparative Toxicogenomics Database, MeSH D004052

- MAPK8 results in increased susceptibility to Diethylnitrosamine (PMID 25496033)
- [Diethylnitrosamine co-treated with Phenobarbital] results in decreased expression of MARVELD3 mRNA (PMID 24535843)
- [Diethylnitrosamine co-treated with Carbon Tetrachloride] results in increased expression of MAT2A mRNA (PMID 29127188)
- RB1 protein inhibits the reaction [Diethylnitrosamine results in increased expression of MCM2 mRNA] (PMID 17854601)
- RB1 protein inhibits the reaction [Diethylnitrosamine results in increased expression of MCM3 mRNA] (PMID 17854601)
- RB1 protein inhibits the reaction [Diethylnitrosamine results in increased expression of MCM4 mRNA] (PMID 17854601)
- RB1 protein inhibits the reaction [Diethylnitrosamine results in increased expression of MCM5 mRNA] (PMID 17854601)
- RB1 protein inhibits the reaction [Diethylnitrosamine results in increased expression of MCM7 mRNA] (PMID 17854601)
- RB1 protein inhibits the reaction [Diethylnitrosamine results in increased expression of MCM7 protein] (PMID 17854601, 19887370)
- RB1 protein inhibits the reaction [Diethylnitrosamine results in increased expression of MDM2 mRNA] (PMID 17854601)
- MED1 protein results in increased susceptibility to Diethylnitrosamine (PMID 20007298)
- MET protein inhibits the reaction [Diethylnitrosamine results in increased expression of MEGF9 mRNA] (PMID 17942915)
- MET protein inhibits the reaction [Diethylnitrosamine results in decreased expression of MS4A1 mRNA] (PMID 17942915)
- MET protein inhibits the reaction [Diethylnitrosamine results in decreased expression of OR6C202 mRNA] (PMID 17942915)
- MET protein inhibits the reaction [Diethylnitrosamine results in decreased expression of PLA2G2C mRNA] (PMID 17942915)
- MET protein inhibits the reaction [Diethylnitrosamine results in decreased expression of SLC22A4 mRNA] (PMID 17942915)
- MET protein inhibits the reaction [Diethylnitrosamine results in decreased expression of TSGA10 mRNA] (PMID 17942915)
- MET protein inhibits the reaction [Diethylnitrosamine results in decreased expression of ZFP3 mRNA] (PMID 17942915)
- MET protein inhibits the reaction [Diethylnitrosamine results in increased expression of MKI67 protein] (PMID 17942915)
- MET protein inhibits the reaction [Diethylnitrosamine results in increased expression of MUG1 mRNA] (PMID 17942915)
- MET protein inhibits the reaction [Diethylnitrosamine results in increased expression of MUG2 mRNA] (PMID 17942915)
- MET protein inhibits the reaction [Diethylnitrosamine results in increased expression of NAT8F5 mRNA] (PMID 17942915)
- MET protein inhibits the reaction [Diethylnitrosamine results in increased expression of NAT8 mRNA] (PMID 17942915)
- MET protein inhibits the reaction [Diethylnitrosamine results in increased expression of NDRG1 mRNA] (PMID 17942915)
- MET protein inhibits the reaction [Diethylnitrosamine results in increased expression of NDUFA12 mRNA] (PMID 17942915)
- MET protein inhibits the reaction [Diethylnitrosamine results in increased expression of NDUFA7 mRNA] (PMID 17942915)
- MET protein inhibits the reaction [Diethylnitrosamine results in increased expression of NKX6-2 mRNA] (PMID 17942915)
- MET protein inhibits the reaction [Diethylnitrosamine results in increased expression of NLRP3 mRNA] (PMID 17942915)
- MET protein inhibits the reaction [Diethylnitrosamine results in increased expression of NPR2 mRNA] (PMID 17942915)
- MET protein inhibits the reaction [Diethylnitrosamine results in increased expression of NRN1 mRNA] (PMID 17942915)
- MET protein inhibits the reaction [Diethylnitrosamine results in increased expression of OAT mRNA] (PMID 17942915)
- MET protein inhibits the reaction [Diethylnitrosamine results in increased expression of OLFM1 mRNA] (PMID 17942915)
- MET protein inhibits the reaction [Diethylnitrosamine results in increased expression of OR52E4 mRNA] (PMID 17942915)
- MET protein inhibits the reaction [Diethylnitrosamine results in increased expression of OR5AC21 mRNA] (PMID 17942915)
- MET protein inhibits the reaction [Diethylnitrosamine results in increased expression of P2RX4 mRNA] (PMID 17942915)
- MET protein inhibits the reaction [Diethylnitrosamine results in increased expression of P2RX7 mRNA] (PMID 17942915)
- MET protein inhibits the reaction [Diethylnitrosamine results in increased expression of PALMD mRNA] (PMID 17942915)
- MET protein inhibits the reaction [Diethylnitrosamine results in increased expression of PARD6A mRNA] (PMID 17942915)
- MET protein inhibits the reaction [Diethylnitrosamine results in increased expression of PEBP1 mRNA] (PMID 17942915)
- MET protein inhibits the reaction [Diethylnitrosamine results in increased expression of PIGR mRNA] (PMID 17942915)
- MET protein inhibits the reaction [Diethylnitrosamine results in increased expression of PLA1A mRNA] (PMID 17942915)
- MET protein inhibits the reaction [Diethylnitrosamine results in increased expression of PLA2G2C mRNA] (PMID 17942915)
- MET protein inhibits the reaction [Diethylnitrosamine results in increased expression of PLAAT3 mRNA] (PMID 17942915)
- MET protein inhibits the reaction [Diethylnitrosamine results in increased expression of PNRC1 mRNA] (PMID 17942915)
- MET protein inhibits the reaction [Diethylnitrosamine results in increased expression of PPM1K mRNA] (PMID 17942915)
- MET protein inhibits the reaction [Diethylnitrosamine results in increased expression of PPP1R37 mRNA] (PMID 17942915)
- MET protein inhibits the reaction [Diethylnitrosamine results in increased expression of RAB6B mRNA] (PMID 17942915)
- MET protein inhibits the reaction [Diethylnitrosamine results in increased expression of RABGAP1L mRNA] (PMID 17942915)
- MET protein inhibits the reaction [Diethylnitrosamine results in increased expression of RBBP4 mRNA] (PMID 17942915)
- MET protein inhibits the reaction [Diethylnitrosamine results in increased expression of RBP1 mRNA] (PMID 17942915)
- MET protein inhibits the reaction [Diethylnitrosamine results in increased expression of RHOH mRNA] (PMID 17942915)
- MET protein inhibits the reaction [Diethylnitrosamine results in increased expression of RPL17 mRNA] (PMID 17942915)
- MET protein inhibits the reaction [Diethylnitrosamine results in increased expression of RPL27A mRNA] (PMID 17942915)
- MET protein inhibits the reaction [Diethylnitrosamine results in increased expression of RPL32 mRNA] (PMID 17942915)
- MET protein inhibits the reaction [Diethylnitrosamine results in increased expression of RPL35 mRNA] (PMID 17942915)
- MET protein inhibits the reaction [Diethylnitrosamine results in increased expression of RPL41 mRNA] (PMID 17942915)
- MET protein inhibits the reaction [Diethylnitrosamine results in increased expression of RPL9 mRNA] (PMID 17942915)
- MET protein inhibits the reaction [Diethylnitrosamine results in increased expression of SBP mRNA] (PMID 17942915)
- MET protein inhibits the reaction [Diethylnitrosamine results in increased expression of SCD2 mRNA] (PMID 17942915)
- MET protein inhibits the reaction [Diethylnitrosamine results in increased expression of SCGB1C1 mRNA] (PMID 17942915)
- MET protein inhibits the reaction [Diethylnitrosamine results in increased expression of SCN8A mRNA] (PMID 17942915)
- MET protein inhibits the reaction [Diethylnitrosamine results in increased expression of SCTR mRNA] (PMID 17942915)
- MET protein inhibits the reaction [Diethylnitrosamine results in increased expression of SERF2 mRNA] (PMID 17942915)
- MET protein inhibits the reaction [Diethylnitrosamine results in increased expression of SH2D6 mRNA] (PMID 17942915)
- MET protein inhibits the reaction [Diethylnitrosamine results in increased expression of SLC16A10 mRNA] (PMID 17942915)
- MET protein inhibits the reaction [Diethylnitrosamine results in increased expression of SLC19A2 mRNA] (PMID 17942915)
- MET protein inhibits the reaction [Diethylnitrosamine results in increased expression of SLC25A48 mRNA] (PMID 17942915)
- MET protein inhibits the reaction [Diethylnitrosamine results in increased expression of SLC47A1 mRNA] (PMID 17942915)
- MET protein inhibits the reaction [Diethylnitrosamine results in increased expression of SMOX mRNA] (PMID 17942915)
- MET protein inhibits the reaction [Diethylnitrosamine results in increased expression of SOD1 protein] (PMID 17942915)
- MET protein inhibits the reaction [Diethylnitrosamine results in increased expression of ST7 mRNA] (PMID 17942915)
- MET protein inhibits the reaction [Diethylnitrosamine results in increased expression of SYT5 mRNA] (PMID 17942915)
- MET protein inhibits the reaction [Diethylnitrosamine results in increased expression of TLN1 mRNA] (PMID 17942915)
- MET protein inhibits the reaction [Diethylnitrosamine results in increased expression of TMEM98 mRNA] (PMID 17942915)
- MET protein inhibits the reaction [Diethylnitrosamine results in increased expression of TMPRSS3 mRNA] (PMID 17942915)
- MET protein inhibits the reaction [Diethylnitrosamine results in increased expression of TMSB4X mRNA] (PMID 17942915)
- MET protein inhibits the reaction [Diethylnitrosamine results in increased expression of TRAPPC5 mRNA] (PMID 17942915)
- MET protein inhibits the reaction [Diethylnitrosamine results in increased expression of TRPM1 mRNA] (PMID 17942915)
- MET protein inhibits the reaction [Diethylnitrosamine results in increased expression of UBC mRNA] (PMID 17942915)
- MET protein inhibits the reaction [Diethylnitrosamine results in increased expression of UGT2B1 mRNA] (PMID 17942915)
- MET protein inhibits the reaction [Diethylnitrosamine results in increased expression of UTRN mRNA] (PMID 17942915)
- MET protein inhibits the reaction [Diethylnitrosamine results in increased expression of VEPH1 mRNA] (PMID 17942915)
- MET protein inhibits the reaction [Diethylnitrosamine results in increased expression of VIM mRNA] (PMID 17942915)
- MET protein inhibits the reaction [Diethylnitrosamine results in increased expression of VSIG10 mRNA] (PMID 17942915)
- MET protein inhibits the reaction [Diethylnitrosamine results in increased expression of VSIG4 mRNA] (PMID 17942915)
- MET protein inhibits the reaction [Diethylnitrosamine results in increased expression of WWOX mRNA] (PMID 17942915)
- MET protein inhibits the reaction [Diethylnitrosamine results in increased expression of ZCCHC18 mRNA] (PMID 17942915)
- MET protein inhibits the reaction [Diethylnitrosamine results in increased expression of ZFP300 mRNA] (PMID 17942915)
- MET protein inhibits the reaction [Diethylnitrosamine results in increased expression of ZFP36L1 mRNA] (PMID 17942915)
- MET protein inhibits the reaction [Diethylnitrosamine results in increased expression of ZZZ3 mRNA] (PMID 17942915)
- MET protein inhibits the reaction [Diethylnitrosamine results in increased phosphorylation of and results in increased activity of PRKCA protein] (PMID 17942915)
- MET protein inhibits the reaction [Diethylnitrosamine results in increased phosphorylation of and results in increased activity of PRKCB protein] (PMID 17942915)
- MET protein results in increased susceptibility to Diethylnitrosamine (PMID 17942915)
- [Diethylnitrosamine co-treated with Phenobarbital] results in decreased expression of MFSD2A mRNA (PMID 24535843)
- MGAT3 protein affects the susceptibility to Diethylnitrosamine (PMID 12417419, 14633700)
- MGAT3 protein affects the susceptibility to [Diethylnitrosamine co-treated with Phenobarbital] (PMID 14633700)
- [1,4-bis(2-(3,5-dichloropyridyloxy))benzene co-treated with Diethylnitrosamine] results in decreased expression of MIR-375 mRNA (PMID 21391223)
- [Diethylnitrosamine co-treated with Phenobarbital] results in increased expression of MKI67 mRNA (PMID 24535843)
- RB1 protein inhibits the reaction [Diethylnitrosamine results in increased expression of MKI67 mRNA] (PMID 17854601)
- [Diethylnitrosamine co-treated with Phenobarbital] results in increased expression of MKRN2OS mRNA (PMID 24535843)
- [Diethylnitrosamine co-treated with Phenobarbital] results in increased expression of MMP13 mRNA (PMID 24535843)
- Fosinopril inhibits the reaction [Diethylnitrosamine results in increased expression of MMP2 protein] (PMID 29859236)
- Losartan inhibits the reaction [Diethylnitrosamine results in increased expression of MMP2 protein] (PMID 29859236)
- Perindopril inhibits the reaction [Diethylnitrosamine results in increased expression of MMP2 protein] (PMID 29859236)
- Sorafenib inhibits the reaction [Diethylnitrosamine results in increased expression of MMP2 protein] (PMID 29859236)
- [Diethylnitrosamine co-treated with Phenobarbital] results in decreased expression of MN1 mRNA (PMID 24535843)
- RB1 protein inhibits the reaction [Diethylnitrosamine results in increased expression of MRE11A mRNA] (PMID 17854601)
- RB1 protein inhibits the reaction [Diethylnitrosamine results in increased expression of MRE11A protein] (PMID 17854601)
- [Diethylnitrosamine co-treated with Phenobarbital] results in decreased expression of MS4A4D mRNA (PMID 24535843)
- RB1 protein inhibits the reaction [Diethylnitrosamine results in increased expression of MSH2 mRNA] (PMID 17854601)
- RB1 protein inhibits the reaction [Diethylnitrosamine results in increased expression of MSH2 protein] (PMID 17854601)
- [Diethylnitrosamine co-treated with Phenobarbital] results in decreased expression of MTARC1 mRNA (PMID 24535843)
- [Diethylnitrosamine co-treated with Phenobarbital] results in increased expression of MTHFD2 mRNA (PMID 24535843)
- [Diethylnitrosamine co-treated with Carbon Tetrachloride] results in increased expression of MTHFR mRNA (PMID 29127188)
- [Diethylnitrosamine co-treated with Phenobarbital] results in increased expression of MTMR11 mRNA (PMID 24535843)
- [Diethylnitrosamine co-treated with Phenobarbital] results in decreased expression of MUP10 mRNA (PMID 24535843)
- [Diethylnitrosamine co-treated with Phenobarbital] results in decreased expression of MUP3 mRNA (PMID 24535843)
- [Diethylnitrosamine co-treated with Phenobarbital] results in decreased expression of MUP5 mRNA (PMID 24535843)
- [Piperonyl Butoxide co-treated with Diethylnitrosamine] affects the methylation of MYBPC3 gene (PMID 23968726)
- [Diethylnitrosamine co-treated with Dietary Fats] affects the expression of MYC mRNA (PMID 30826251)
- [Diethylnitrosamine co-treated with Phenobarbital] results in increased expression of MYC mRNA (PMID 24535843)
- [Diethylnitrosamine co-treated with Phenobarbital] results in increased expression of MYC protein (PMID 10425313)
- [Diethylnitrosamine co-treated with Piperonyl Butoxide] results in increased expression of MYC mRNA (PMID 20101389)
- epigallocatechin gallate inhibits the reaction [Diethylnitrosamine results in increased expression of MYC mRNA] (PMID 27058323)
- [Fenofibrate co-treated with Diethylnitrosamine] results in increased expression of MYC mRNA (PMID 18978307)
- Limonene inhibits the reaction [Diethylnitrosamine results in increased expression of MYC protein] (PMID 10425313)
- [Piperonyl Butoxide co-treated with Diethylnitrosamine] results in increased expression of MYC mRNA (PMID 19690152)
- salvianolic acid B inhibits the reaction [Diethylnitrosamine results in increased expression of MYC protein] (PMID 33290806)
- salvianolic acid B inhibits the reaction [SMAD3 protein mutant form affects the reaction [Diethylnitrosamine results in increased expression of MYC protein]] (PMID 33290806)
- SMAD3 protein modified form affects the reaction [Diethylnitrosamine results in increased expression of MYC protein] (PMID 33290806)
- SMAD3 protein modified form affects the reaction [salvianolic acid B inhibits the reaction [Diethylnitrosamine results in increased expression of MYC protein]] (PMID 33290806)
- theaflavin inhibits the reaction [Diethylnitrosamine results in increased expression of MYC mRNA] (PMID 27058323)
- [Diethylnitrosamine co-treated with Phenobarbital] results in increased expression of MYCN mRNA (PMID 24535843)
- MYD88 protein results in increased susceptibility to Diethylnitrosamine (PMID 18093689)
- [Piperonyl Butoxide co-treated with Diethylnitrosamine] affects the methylation of NAA11 gene (PMID 23968726)
- RB1 protein inhibits the reaction [Diethylnitrosamine results in increased expression of NASP mRNA] (PMID 17854601)
- [Piperonyl Butoxide co-treated with Diethylnitrosamine] affects the methylation of NCAPD3 gene (PMID 23968726)
- [Diethylnitrosamine co-treated with Phenobarbital] results in increased expression of NCAPG2 mRNA (PMID 24535843)
- RB1 protein inhibits the reaction [Diethylnitrosamine results in increased expression of NCAPH mRNA] (PMID 17854601)
- [Diethylnitrosamine co-treated with Phenobarbital] results in increased expression of NDRG1 mRNA (PMID 24535843)
- [Diethylnitrosamine co-treated with Phenobarbital] results in increased expression of NEAT1 mRNA (PMID 24535843)
- [Diethylnitrosamine co-treated with Phenobarbital] results in decreased expression of NEB mRNA (PMID 24535843)
- [Diethylnitrosamine co-treated with Phenobarbital] results in increased expression of NEK2 mRNA (PMID 24535843)
- RB1 protein inhibits the reaction [Diethylnitrosamine results in increased expression of NEK2 mRNA] (PMID 17854601)
- [dicyclanil co-treated with Diethylnitrosamine] results in increased expression of NFE2L2 mRNA (PMID 19182440)
- Diethylnitrosamine results in increased expression of and affects the localization of NFE2L2 protein (PMID 35523338)
- [Hexachlorobenzene co-treated with Diethylnitrosamine] results in increased expression of NFE2L2 protein (PMID 28634113)
- [Piperonyl Butoxide co-treated with Diethylnitrosamine] results in increased expression of NFE2L2 mRNA (PMID 19690152)
- Plant Extracts inhibits the reaction [[Diethylnitrosamine co-treated with dicyclanil] results in increased expression of NFE2L2 mRNA] (PMID 19182440)
- Fosinopril inhibits the reaction [Diethylnitrosamine results in decreased expression of NFKB1 protein] (PMID 29859236)
- Losartan inhibits the reaction [Diethylnitrosamine results in decreased expression of NFKB1 protein] (PMID 29859236)
- NFKB1 protein affects the susceptibility to [pirinixic acid co-treated with Diethylnitrosamine] (PMID 16434500)
- Perindopril inhibits the reaction [Diethylnitrosamine results in decreased expression of NFKB1 protein] (PMID 29859236)
- Sorafenib inhibits the reaction [Diethylnitrosamine results in decreased expression of NFKB1 protein] (PMID 29859236)
- Cholic Acid promotes the reaction [Diethylnitrosamine results in increased phosphorylation of NFKBIA protein] (PMID 27151938)
- [Piperonyl Butoxide co-treated with Diethylnitrosamine] affects the methylation of NHERF1 gene (PMID 23968726)
- [Piperonyl Butoxide co-treated with Diethylnitrosamine] affects the methylation of NHLH2 gene (PMID 23968726)
- [Diethylnitrosamine co-treated with Phenobarbital] results in increased expression of NID1 mRNA (PMID 24535843)
- [Piperonyl Butoxide co-treated with Diethylnitrosamine] affects the methylation of NISCH gene (PMID 23968726)
- [Piperonyl Butoxide co-treated with Diethylnitrosamine] affects the methylation of NMNAT2 gene (PMID 23968726)
- [Diethylnitrosamine co-treated with Phenobarbital] results in decreased expression of NNMT mRNA (PMID 24535843)
- [Piperonyl Butoxide co-treated with Diethylnitrosamine] affects the methylation of NOD1 gene (PMID 23968726)
- RB1 protein inhibits the reaction [Diethylnitrosamine results in increased expression of NOTCH1 mRNA] (PMID 17854601)
- [Diethylnitrosamine co-treated with Phenobarbital] results in increased expression of NPC1L1 mRNA (PMID 24535843)
- [Diethylnitrosamine co-treated with Phenobarbital] results in increased expression of NPDC1 mRNA (PMID 24535843)
- [Diethylnitrosamine co-treated with Phenobarbital] results in increased expression of NPTX1 mRNA (PMID 24535843)
- [Diethylnitrosamine co-treated with Phenobarbital] results in increased expression of NQO1 mRNA (PMID 24535843)
- [Diethylnitrosamine co-treated with Piperonyl Butoxide] results in increased expression of NQO1 mRNA (PMID 20101389)
- [Piperonyl Butoxide co-treated with Diethylnitrosamine] results in increased expression of NQO1 mRNA (PMID 19690152)
- [Piperonyl Butoxide co-treated with Diethylnitrosamine] affects the methylation of NR1H2 gene (PMID 23968726)
- NR1H4 gene mutant form results in increased susceptibility to Diethylnitrosamine (PMID 25496033)
- NR1I3 protein affects the reaction [[Diethylnitrosamine co-treated with Phenobarbital] results in increased expression of POR mRNA] (PMID 15492232)
- [Diethylnitrosamine co-treated with Phenobarbital] results in increased expression of NT5E mRNA (PMID 24535843)
- [Diethylnitrosamine co-treated with Phenobarbital] results in decreased expression of NTN1 mRNA (PMID 24535843)
- [Diethylnitrosamine co-treated with Phenobarbital] results in increased expression of NUSAP1 mRNA (PMID 24535843)
- [Diethylnitrosamine co-treated with Phenobarbital] results in increased expression of NXPE2 mRNA (PMID 24535843)
- [dicyclanil co-treated with Diethylnitrosamine] results in increased expression of OGG1 mRNA (PMID 20118626)
- [Diethylnitrosamine co-treated with Carbon Tetrachloride] results in decreased expression of OGG1 mRNA (PMID 23288052)
- [Diethylnitrosamine co-treated with Piperonyl Butoxide] results in decreased expression of OGG1 mRNA (PMID 20101389)
- [Piperonyl Butoxide co-treated with Diethylnitrosamine] affects the methylation of OR10AA3 gene (PMID 23968726)
- [Piperonyl Butoxide co-treated with Diethylnitrosamine] affects the methylation of OR51K2 gene (PMID 23968726)
- [Piperonyl Butoxide co-treated with Diethylnitrosamine] affects the methylation of OR5AU1 gene (PMID 23968726)
- [Piperonyl Butoxide co-treated with Diethylnitrosamine] affects the methylation of OR6B13 gene (PMID 23968726)
- [Piperonyl Butoxide co-treated with Diethylnitrosamine] affects the methylation of OR8S8 gene (PMID 23968726)
- [Piperonyl Butoxide co-treated with Diethylnitrosamine] affects the methylation of OR9S15 gene (PMID 23968726)
- RB1 protein inhibits the reaction [Diethylnitrosamine results in increased expression of ORC6 mRNA] (PMID 17854601)
- [Piperonyl Butoxide co-treated with Diethylnitrosamine] affects the methylation of PANX2 gene (PMID 23968726)
- [Piperonyl Butoxide co-treated with Diethylnitrosamine] affects the methylation of PAQR6 gene (PMID 23968726)
- [Piperonyl Butoxide co-treated with Diethylnitrosamine] affects the methylation of PASK gene (PMID 23968726)
- [Diethylnitrosamine co-treated with Phenobarbital] results in increased expression of PBK mRNA (PMID 24535843)
- [Diethylnitrosamine co-treated with Phenobarbital] results in increased expression of PCDH17 mRNA (PMID 24535843)
- [Diethylnitrosamine co-treated with Phenobarbital] results in decreased expression of PCK1 mRNA (PMID 24535843)
- [dicyclanil co-treated with Diethylnitrosamine] results in increased expression of PCNA protein (PMID 19182440)
- dicyclanil promotes the reaction [Diethylnitrosamine results in increased expression of PCNA protein] (PMID 20118626)
- [Diethylnitrosamine co-treated with Cholic Acid] results in increased expression of PCNA protein (PMID 27151938)
- [Diethylnitrosamine co-treated with kojic acid co-treated with Ascorbic Acid] results in increased expression of PCNA protein (PMID 17917374)
- [Diethylnitrosamine co-treated with Piperonyl Butoxide] results in increased expression of PCNA protein (PMID 20101389)
- eumelanin inhibits the reaction [Diethylnitrosamine results in increased expression of PCNA protein] (PMID 36113623)
- [Fenofibrate co-treated with Diethylnitrosamine] results in increased expression of PCNA protein (PMID 18978307)
- Plant Extracts inhibits the reaction [[Diethylnitrosamine co-treated with dicyclanil] results in increased expression of PCNA protein] (PMID 19182440)
- RB1 protein inhibits the reaction [Diethylnitrosamine results in increased expression of PCNA mRNA] (PMID 17854601)
- RB1 protein inhibits the reaction [Diethylnitrosamine results in increased expression of PCNA protein] (PMID 17854601, 19887370)
- [Troglitazone co-treated with Diethylnitrosamine] results in increased expression of PCNA mRNA (PMID 18597072)
- Vitamin D inhibits the reaction [Diethylnitrosamine results in increased expression of PCNA protein] (PMID 36442531)
- XRCC6 protein inhibits the reaction [Diethylnitrosamine results in increased expression of PCNA protein] (PMID 18506893)
- [Piperonyl Butoxide co-treated with Diethylnitrosamine] affects the methylation of PCNT gene (PMID 23968726)
- [Diethylnitrosamine co-treated with Phenobarbital] results in decreased expression of PDGFRA mRNA (PMID 24535843)
- [3,4,5,3',4'-pentachlorobiphenyl co-treated with Diethylnitrosamine] results in increased expression of PDIA3 protein (PMID 23457121)
- RB1 protein inhibits the reaction [Diethylnitrosamine results in increased expression of PERP mRNA] (PMID 17854601)
- RB1 protein inhibits the reaction [Diethylnitrosamine results in increased expression of PHC1 mRNA] (PMID 17854601)
- [Diethylnitrosamine co-treated with Phenobarbital] results in increased expression of PHLDA2 mRNA (PMID 24535843)
- maculosin inhibits the reaction [Diethylnitrosamine results in increased expression of PIK3R1 protein modified form] (PMID 34726822)
- Quercetin inhibits the reaction [Diethylnitrosamine results in increased expression of PIK3R1 protein modified form] (PMID 34726822)
- [Piperonyl Butoxide co-treated with Diethylnitrosamine] affects the methylation of PLA2G5 gene (PMID 23968726)
- [Diethylnitrosamine co-treated with Phenobarbital] results in decreased expression of PLCE1 mRNA (PMID 24535843)
- [Piperonyl Butoxide co-treated with Diethylnitrosamine] affects the methylation of PLEC gene (PMID 23968726)
- [Piperonyl Butoxide co-treated with Diethylnitrosamine] affects the methylation of PLEKHO1 gene (PMID 23968726)
- RB1 protein inhibits the reaction [Diethylnitrosamine results in increased expression of PLK1 mRNA] (PMID 17854601)
- RB1 protein inhibits the reaction [Diethylnitrosamine results in increased expression of PLK4 mRNA] (PMID 17854601)
- [Piperonyl Butoxide co-treated with Diethylnitrosamine] affects the methylation of PLOD3 gene (PMID 23968726)
